MNXR160851: Phospholipase A2 (22:6(4Z,7Z,10Z,13Z,16Z,19Z)/20:5(5Z,8Z,11Z,14Z,17Z)) (phosphatidylcholine)

Reaction: 1-22:6(4Z,7Z,10Z,13Z,16Z,19Z)-2-lysophosphatidylcholine (MNXM1091655) + (5Z,8Z,11Z,14Z,17Z)-eicosapentaenoate (MNXM727959) = Phosphatidylcholine(22:6(4Z,7Z,10Z,13Z,16Z,19Z)/20:5(5Z,8Z,11Z,14Z,17Z)) (MNXM1093821) + H2O (WATER)
Not balanced or not checked.
Compounds:
- 1-22:6(4Z,7Z,10Z,13Z,16Z,19Z)-2-lysophosphatidylcholine (MNXM1091655; biggM:1agpc226)
- (5Z,8Z,11Z,14Z,17Z)-eicosapentaenoate (MNXM727959; chebi:58562), C20H29O2, charge -1, SMILES CC/C=C\C/C=C\C/C=C\C/C=C\C/C=C\CCCC(=O)[O-]
- Phosphatidylcholine(22:6(4Z,7Z,10Z,13Z,16Z,19Z)/20:5(5Z,8Z,11Z,14Z,17Z)) (MNXM1093821; biggM:pc226n3205n3)
- H2O (WATER; mnx:WATER), H2O, charge 0, SMILES [H]O[H]

The same reaction in each source database:
- BiGG PLA2PC_DHA_EPA_c (Phospholipase A2 (22:6(4Z,7Z,10Z,13Z,16Z,19Z)/20:5(5Z,8Z,11Z,14Z,17Z)) (phosphatidylcholine)): H+ + Timnodonic acid C20:5, n-3 + 1-22:6(4Z,7Z,10Z,13Z,16Z,19Z)-2-lysophosphatidylcholine = H2O H2O + Phosphatidylcholine(22:6(4Z,7Z,10Z,13Z,16Z,19Z)/20:5(5Z,8Z,11Z,14Z,17Z))
